Endothelial Dysfunction through Oxidatively Generated Epigenetic Mark in Respiratory Viral Infections
Endothelial Dysfunction through Oxidatively Generated Epigenetic Mark in Respiratory Viral Infections. Spiros Vlahopoulos, et al. Cells. 2021 Nov;10(11):3067. PMC8623825, F1

Cellular sources of ROS in respiratory viral infections. Activation of receptors liganded by RSV, influenza and SARS-CoV-2 envelope proteins and the recognition of viral PAMPs by intracellular sensors (NLRs, TLRs) trigger signaling pathways, leading to activation of oxidoreductases located in cell membranes, endoplasmic reticulum, peroxisomes, and mitochondria. NADPH oxidases (NOXs) are the primary enzyme complexes in nearly all cell types, particularly in granulocytes and macrophages, along with oxidoreductases in mitochondrial complex I and II, which partially oxidize oxygen molecules to generate superoxide anion (O2•−). O2•− via Fenton and/or Haber-Weiss reactions are converted into hydroxyl radical (•OH). The highly reactive •OH reacts with proteins, lipids and DNA. ROS themselves, but particularly peroxidation of polyunsaturated fatty acids, trigger nuclear translocation of nuclear factor erythroid 2-related factor 2 (NRF2), which heterodimerizes with small musculoaponeurotic fibrosarcoma (MAF) transcription factor and binds the cis-acting enhancer antioxidant response element (ARE), leading to the expression of antioxidant enzymes, including Cu/Zn-superoxide dismutase (SOD1), glutathione peroxidases (GPXs) and catalase (CAT). However, in RSV and SARS-CoV-2infected cells and lungs there is a progressive decrease in levels of NRF2 via increased protein ubiquitination and its degradation through a proteasomal pathway [,,,]. Although ROS generation in RSV, SARS-CoV-2 infected cells is similar, it seems that NRF2 primarily modifies influenza A entry and replication []. In addition to the above-described pathways, activated monocytes and polymorphonuclear cells, in particular, neutrophils, have been shown to produce ROS. Abbreviations: NLR, nucleotide-binding oligomerization domain-like receptors; TLR, TOLL-like receptors, PAMP, pathogen-associated molecular patterns; NOX, nicotinamide adenine dinucleotide phosphate (NADPH) oxidase; ER, endoplasmic reticulum.

Possible Homo sapiens genes, matched automatically to the figure's text: KEAP1, SOD1, SOD2, CAT
